CHRM5: innate immunity interactions
Curated in InnateDB. Organism: Homo sapiens.

CHRM5 interacts with SNX1 (physical association). pull down, PMID 15452121
GPRASP1 interacts with CHRM5 (physical association). pull down, PMID 15452121